MNXR177181: RXN-8333.c

Reaction: (2Z)-3-(3,4-dioxocyclohexa-1,5-dien-1-yl)prop-2-enoate + H(+) + H2O = 3-(4,6-dihydroxy-3-oxocyclohexa-1,4-dien-1-yl)acrylic acid
Mass and charge balanced.

The same reaction in each source database:
- ModelSEED rxn24823 (RXN-8333.c): H2O + 3-(2-propenoic acid)-o-benzoquinone = H+ + 3-(2-propenoic acid)-4,6-hydroxy cyclohexa-2,5-dienone
- ModelSEED rxn30953 (RXN-8333; reac_1070): H2O + 3-(2-propenoic acid)-o-benzoquinone = H+ + 3-(2-propenoic acid)-4,6-hydroxy cyclohexa-2,5-dienone
- ModelSEED rxn33480 (RXN-8333; rxn1345_m): H2O + 3-(2-propenoic acid)-o-benzoquinone = H+ + 3-(2-propenoic acid)-4,6-hydroxy cyclohexa-2,5-dienone
